Enzyme: 3-hydroxy-1,2-didehydro-2,3-dihydrotabersonine reductase
EC 1.1.99.41
Class: Oxidoreductases > Acting on the CH-OH group of donors > With unknown physiological acceptors
Systematic name: (3R)-3-hydroxy-16-methoxy-2,3-dihydrotabersonine:acceptor oxidoreductase
Also called: T3R; tabersonine 3-reductase

Reaction:
  (1) (3R)-3-hydroxy-16-methoxy-2,3-dihydrotabersonine + acceptor = (3R)-3-hydroxy-16-methoxy-1,2-didehydro-2,3-dihydrotabersonine + reduced acceptor
  (2) (3R)-3-hydroxy-2,3-dihydrotabersonine + acceptor = (3R)-3-hydroxy-1,2-didehydro-2,3-dihydrotabersonine + reduced acceptor

Reactions in KEGG:
  16-Methoxy-2,3-dihydro-3-hydroxytabersonine + Acceptor <=> (3R)-3-Hydroxy-16-methoxy-1,2-didehydro-2,3-dihydrotabersonine + Reduced acceptor (R11777)
  (3R)-3-Hydroxy-2,3-dihydrotabersonine + Acceptor <=> (3R)-3-Hydroxy-1,2-didehydro-2,3-dihydrotabersonine + Reduced acceptor (R11802)

Substrates:
  (3R)-3-hydroxy-16-methoxy-2,3-dihydrotabersonine; acceptor; (3R)-3-hydroxy-2,3-dihydrotabersonine

Products:
  (3R)-3-hydroxy-16-methoxy-1,2-didehydro-2,3-dihydrotabersonine; reduced acceptor; (3R)-3-hydroxy-1,2-didehydro-2,3-dihydrotabersonine

Pathways:
  Indole alkaloid biosynthesis (map00901)
  Metabolic pathways (map01100)
  Biosynthesis of secondary metabolites (map01110)

Comment:
  This enzyme is involved in the biosynthesis of vindoline and vindorosine in the plant Catharanthus roseus (Madagascar periwinkle). In vivo, it functions in the direction of reduction. It has no activity with 3-epoxylated compounds, which can form spontaneously from its unstable substrates.

Orthologs:
  3-hydroxy-1,2-didehydro-2,3-dihydrotabersonine reductase (T3R, K22323)

History:
  EC 1.1.99.41 created 2017

References:
  Qu Y et al. Completion of the seven-step pathway from tabersonine to the anticancer drug precursor vindoline and its assembly in yeast. Proc Natl Acad Sci U S A 112:6224-9 (2015) PMID:25918424
